Organosulfur degradation in Chromohalobacter israelensis (strain ATCC BAA-138 / DSM 3043 / CIP 106854 / NCIMB 13768 / 1H11) (Chromohalobacter salexigens)

Class: Organosulfur degradation

Member: Sulfoacetaldehyde reductase, gene isfD (Csal_0161), UniProt Q1R183, EC 1.1.1.313
  2-hydroxyethane-1-sulfonate + NADP(+) = sulfoacetaldehyde + NADPH + H(+) [RHEA:29591] PMID:20133363
Member: Sulfoacetaldehyde reductase 2, gene isfD2 (Csal_2684), UniProt Q1QU27, EC 1.1.1.313
  2-hydroxyethane-1-sulfonate + NADP(+) = sulfoacetaldehyde + NADPH + H(+) [RHEA:29591] PMID:20133363
  Function: Catalyzes the formation of isethionate from 2-sulfoacetaldehyde in the deaminative pathway of taurine. Constitutively expressed enzyme that only mediates a small part of the activity observed in taurine-grown cells.
